Integrated model of monolignol biosynthesis pathway and the underlying regulatory mechanism in Miscanthus × giganteus
Genetic, transcriptional, and regulatory landscape of monolignol biosynthesis pathway in Miscanthus × giganteus. Xiaofei Zeng, et al. Biotechnol Biofuels. 2020;13:179. PMC7590476, F1

Integrated model of monolignol biosynthesis pathway and the underlying regulatory mechanism in Miscanthus × giganteus. a The proposed monolignol biosynthesis pathway in M. × giganteus. The enzymes beside the arrows are the major monolignol biosynthetic enzymes identified in this study. The gray arrows indicate the enzymatic reactions are not supported (CSE) or not the main route (from phenylalanine to p-coumaric acid). The dashed arrow means the reaction is not yet clear in M. × giganteus (C3H). b The transcription factors (TFs) that are predicted to participate in the monolignol biosynthesis in M. × giganteus. The lines with arrows and bars at the ends represent promoting and suppressing the expression of monolignol biosynthetic genes, respectively. The MYBs, WRKYs, and ERFs are likely to directly regulate the expression of monolignol biosynthetic genes, while the secondary wall NACs (SWNs) are supposed to function indirectly. For each family, the top three TFs are shown in the figure, and the rest are listed in Additional file : Table S9

Possible Homo sapiens genes, matched automatically to the figure's text: SLC2A1
